Pathway figure: Predicted flagellar synthesis pathway in V
Paper: Gimme shelter: how Vibrio fischeri successfully navigates an animal’s multiple environments. Allison N. Norsworthy, et al. Front Microbiol. 2013;4:356. PMC3843225, F3

Caption: Predicted flagellar synthesis pathway in V. fischeri. The V. fischeri model of flagella gene regulation is based on the pathway elucidated in the related microbe, V. cholerae (). Class I consists solely of the regulator, FlrA, which, together with σ54, controls expression of Class II genes. Class II proteins include both those necessary for building the base of the flagellum and also the regulators FlrB, FlrC and σ28(FliA). FlrB and FlrC control transcription of Class III genes necessary for synthesis of the distal basal body, hook, and filament, while σ28 regulates transcription of Class IV genes involved in the production of motor proteins and other miscellaneous factors. Regulators in red indicate they are important for V. fischeri to colonize the squid (, ; ; ).
